carnitine-CoA ligase (Probable crotonobetaine/carnitine-CoA ligase, caiC, UniProt P31552)

Organism: Escherichia coli K-12
EC: 6.2.1.-

Function
Involved in catalytic activity. Could catalyze the transfer of CoA to carnitine, generating the initial carnitinyl-CoA needed for the CaiB reaction cycle.

Reactions catalysed
L-Carnitine + Coenzyme A + Adenosine triphosphate => L-Carnitinyl-CoA + Adenosine monophosphate + diphosphate

Reactions it takes part in
probable crotonobetaine/carnitine-CoA ligase => carnitine-CoA ligase